WDR4: innate immunity interactions
Curated in InnateDB. Organism: Homo sapiens.

- METTL1 interacts with WDR4 (physical association). anti tag coimmunoprecipitation, kidney cell line, PMID 15861136; affinity chromatography technology, PMID 15861136